Pathway figure: Pathway map of quantitative comparisons of metabolic proteins in DLD-1 cell lines
Paper: Oncogenic KRAS and BRAF Drive Metabolic Reprogramming in Colorectal Cancer  . Josiah E. Hutton, et al. Mol Cell Proteomics. 2016 Sep;15(9):2924-2938. PMC5013308, F4
Candidate Homo sapiens genes, from OCR of the figure and alias matching: SLC2A1, G6PD, HK2, HK3, PGLS, PAICS, ATIC, ASL, GART, RPE, GPI, PFAS, PPAT, PRPS1, DERA, TKT, PFKL, PFKM, SHMT1, SHMT2, TALDO1, ALDOA, ALDOB, PSPH, IDH1, GLUD1, GLS, FASN, PSAT1, GAPDH, GLUD2, GOT2, IDH2, PGK1, PGK2, ACLY, PHGDH, DLST, DLD, IDH3G, PGAM1, ACO2, SUCLG2, ENO1, LDHA, LDHB, CS, SDHB, DLAT, FH, MDH2, MDH1, PGD, ACO1

Caption: Pathway map of quantitative comparisons of metabolic proteins in DLD-1 cell lines. Pairwise comparisons of metabolic PRM measurements of A, DLD-1 Mut versus DLD-1 WT and B, DLD-1 Par versus DLD-1 WT. Peptides with the lowest CV and largest normalized peak area were used for quantitative comparisons and normalized peak area for all detected peptides are shown in supplemental Fig. S3. The legend for each pairwise comparison shows fold changes relative to the cell line listed first in each comparison. Proteins with a CV < 0.25, an ICC > 0.6, and a p < 0.05 and that are higher in the first cell line are shown in red (at least a twofold difference) or light red (between 1.2- and 1.9-fold difference). Proteins with a CV < 0.25, an ICC > 0.6, and a p < 0.05 and that are lower in the first cell line are shown in green (at least a 2-fold difference) or light green (between 1.2- and 1.9-fold difference). Proteins with a CV < 0.25, an ICC > 0.6, but a p > 0.05 or with a CV < 0.25 but an ICC < 0.6 are listed in gray (no difference). Proteins with a CV > 0.25 or with no detectable peak area are shown in white.
